Organism: Drosophila melanogaster

Receptors in cell-cell communication lists:
Gyc76C (Receptor-type guanylate cyclase Gyc76C): listed by FlyPhoneDB, FlyPhoneDB2; other; high rank; annotation

Ligand: Nplp1
Protein name: Neuropeptide-like 1